# Amcinonide (JAN/USP/INN)
KEGG drug D01387
Also called: Cyclocort (TN)

Properties:
* Formula: C28H35FO7
* Exact mass: 502.2367
* Mol weight: 502.57

Efficacy:
* Anti-inflammatory, Glucocorticoid receptor agonist

Targets:
* NR3C1 (GR)

Pathways of the targets:
* Neuroactive ligand-receptor interaction (hsa04080)

Class:
* Anti-inflammatory
* DG01955  Corticosteroid
* DG02068  Glucocorticoid
* Dermatological agent
* DG03243  Atopic dermatitis agent

Classification:
* Anatomical Therapeutic Chemical (ATC) classification > D DERMATOLOGICALS > D07 CORTICOSTEROIDS, DERMATOLOGICAL PREPARATIONS > D07A CORTICOSTEROIDS, PLAIN > D07AC Corticosteroids, potent (group III) > D07AC11 Amcinonide
* USP drug classification > Dermatological Agents > Dermatitis and Pruitus Agents > Glucocorticoids, High Potency > Amcinonide
* Therapeutic category of drugs in Japan > 2  Agents affecting individual organs > 26  Epidermides > 264  Analgesics, anti-itchings, astringents, anti-inflammatory agents > 2646  Adrenocorticotropic hormones
* Drug groups > Anti-inflammatory > DG01955  Corticosteroid > DG02068  Glucocorticoid
* Drug groups > Dermatological agent > DG03243  Atopic dermatitis agent
* Drug classes > Anti-inflammatory > DG01955  Corticosteroid
* Drug classes > Dermatological agent > DG03243  Atopic dermatitis agent
* Target-based classification of drugs > Nuclear receptors > Estrogen like receptors > 3-Ketosteroid receptor > NR3C1 (GR)
* Topical steroids potency [br08317.html] > Classification in the USA
* Topical steroids potency [br08317.html] > Classification in Japan

Comment:
* Therapeutic category: 2646
* ATC code: D07AC11
* Product: D01387<JP/US>

Cross-references:
* CAS: 51022-69-6
* PubChem: 7848450
* LigandBox: D01387
* NIKKAJI: J3.189E
